indol-3-ylmethylisothiocyanate-glutathione (cpd26654) in ModelSEED biochemistry

formula C20H23N5O6S2, charge -2, mass 495.0; SMILES [NH3+][C@@H](CCC(=O)N[C@@H](CSC(=S)[N-]Cc1c[nH]c2ccccc12)C(=O)NCC(=O)[O-])C(=O)[O-]; InChIKey HHRIBXUTOGXEDO-ZFWWWQNUSA-L

MetaCyc CPDQT-434

Formed in:
- GSH + indol-3-ylmethylisothiocyanate <=> H+ + indol-3-ylmethylisothiocyanate-glutathione (rxn27087)
Consumed in:
- 2 H2O + indol-3-ylmethylisothiocyanate-glutathione <=> L-Glutamate + Glycine + 3-aminomethylindole + 2-thioxo1,3-thiazolidine-4-carboxylate (rxn27088)
- H2O + indol-3-ylmethylisothiocyanate-glutathione <=> Glycine + indol-3-ylmethylisothiocyanate-[gamma-Glu-Cys} (rxn41942)
- H2O + indol-3-ylmethylisothiocyanate-glutathione <=> L-Glutamate + S-(indol-3-ylmethylisothiocyanyl)-L-cysteinylglycine (rxn45831)